Left side:
- 2 x 1-(9Z-octadecenoyl)-sn-glycero-3-phospho-(1'-sn-glycerol) [1-(9Z-octadecenoyl)-sn-glycero-3-phospho-(1'-sn-glycerol)(1−)]: CHEBI:72828; formula C24H46O9P, charge -1; SMILES CCCCCCCC/C=C\CCCCCCCC(=O)OC[C@@H](O)COP(=O)([O-])OC[C@@H](O)CO
Right side:
- 1-(9Z-octadecenoyl)-sn-glycero-3-phospho-(3'-(9Z-octadecenoyl)-1'-sn-glycerol) [1-oleoyl-sn-glycero-3-phospho-(3'-oleoyl-1'-sn-glycerol)(1−)]: CHEBI:232637; formula C42H78O10P, charge -1; SMILES CCCCCCCC/C=C\CCCCCCCC(=O)OC[C@@H](O)COP(=O)([O-])OC[C@@H](O)COC(=O)CCCCCCC/C=C\CCCCCCCC
- sn-glycero-3-phospho-(1'-sn-glycerol) [sn-glycero-3-phospho-(1'-sn-glycerol)(1−)]: CHEBI:64717; formula C6H14O8P, charge -1; SMILES O=P([O-])(OC[C@H](O)CO)OC[C@@H](O)CO
Reaction SMILES (left to right): CCCCCCCC/C=C\CCCCCCCC(=O)OC[C@@H](O)COP(=O)([O-])OC[C@@H](O)CO.CCCCCCCC/C=C\CCCCCCCC(=O)OC[C@@H](O)COP(=O)([O-])OC[C@@H](O)CO>>CCCCCCCC/C=C\CCCCCCCC(=O)OC[C@@H](O)COP(=O)([O-])OC[C@@H](O)COC(=O)CCCCCCC/C=C\CCCCCCCC.O=P([O-])(OC[C@H](O)CO)OC[C@@H](O)CO
Status: approved, chemically balanced.

Enzymes curated in Swiss-Prot (5 proteins, 5 organisms):
- Homo sapiens (Human): CLN5, Bis(monoacylglycero)phosphate synthase CLN5 (O75503; physiological direction left-to-right; experimental; PMID:37708259)
- Bos taurus (Bovine): CLN5, Bis(monoacylglycero)phosphate synthase CLN5 (Q1ZYR0; physiological direction left-to-right; by similarity)
- Canis lupus familiaris (Dog) (Canis familiaris): CLN5, Bis(monoacylglycero)phosphate synthase CLN5 (Q5JZQ9; physiological direction left-to-right; by similarity)
- Mus musculus (Mouse): Cln5, Bis(monoacylglycero)phosphate synthase CLN5 (Q3UMW8; physiological direction left-to-right; by similarity)
- Ovis aries (Sheep): CLN5, Bis(monoacylglycero)phosphate synthase CLN5 (A2TJ54; physiological direction left-to-right; by similarity)

Literature: PMID:37708259

These participants make up RHEA:77599: 2 1-(9Z-octadecenoyl)-sn-glycero-3-phospho-(1'-sn-glycerol) = 1-(9Z-octadecenoyl)-sn-glycero-3-phospho-(3'-(9Z-octadecenoyl)-1'-sn-glycerol) + sn-glycero-3-phospho-(1'-sn-glycerol)
Gene Ontology function: GO:0160121 bis(monoacylglycero)phosphate synthase activity
Comment: the glycerol backbone of PG (the stereochemistry of cellular PG is sn-glycero-3-phosphoryl-1’-glycerol) and is used for the synthesis of R,S-BMP
Specific form of: 2 1-acyl-sn-glycero-3-phospho-(1'-sn-glycerol) = 1-acyl-sn-glycero-3-phospho-(3'-acyl-sn-1'-glycerol) + sn-glycero-3-phospho-(1'-sn-glycerol) (RHEA:77619)
